Organism: Homo sapiens
Source: CollecTRI2
Regulator class: candidate transcription cofactor
Content: signed links from curated resources and from text mining of abstracts (ExTRI2); counts in brackets are statements of an increase or a decrease

Activated targets (36):
- ATG5 (autophagy related 5): ExTRI2; PMID 30031129
- BAX (BCL2 associated X, apoptosis regulator): ExTRI2; PMID 26628957
- BCL2 (BCL2 apoptosis regulator): ExTRI2; PMID 30031129
- BCL6 (BCL6 transcription repressor): ExTRI2; PMID 34521812
- BECN1 (beclin 1): ExTRI2; PMID 30031129
- CARD16 (caspase recruitment domain family member 16): ExTRI2; PMID 28724943
- CASP1 (caspase 1): ExTRI2 (20 up, 2 down); PMID 24701032, 24986444, 29178062, 28724943, 28369146, 19158675, 22180671, 29439156 and 11 more
- CCL2 (C-C motif chemokine ligand 2): ExTRI2; PMID 24484406
- CD274 (CD274 molecule): ExTRI2 (9 up, 1 down); PMID 38166970, 36104978, 37877820, 30100261, 33414262, 30290143
- CIITA (class II major histocompatibility complex transactivator): ExTRI2; PMID 21804607
- CXCL3 (C-X-C motif chemokine ligand 3): ExTRI2; PMID 24484406
- CXCL8 (C-X-C motif chemokine ligand 8): ExTRI2; PMID 27226092
- FCGR2B (Fc gamma receptor IIb): ExTRI2 (2 up, 0 down); PMID 21551362
- HLA-DRA (major histocompatibility complex, class II, DR alpha): ExTRI2 (2 up, 0 down); PMID 21804607
- HLA-DRB1 (major histocompatibility complex, class II, DR beta 1): ExTRI2 (2 up, 0 down); PMID 21804607
- HMGB1 (high mobility group box 1): ExTRI2 (2 up, 0 down); PMID 26313692, 33707120
- ICAM1 (intercellular adhesion molecule 1): ExTRI2 (2 up, 0 down); PMID 34156153
- IDO1 (indoleamine 2,3-dioxygenase 1): ExTRI2 (2 up, 0 down); PMID 33414262, 30290143
- IL18 (interleukin 18): ExTRI2 (9 up, 2 down); PMID 24701032, 28618410, 27094165, 34659504, 31935500, 36920364, 20351692, 38189627 and 3 more
- IL1A (interleukin 1 alpha): ExTRI2 (3 up, 0 down); PMID 31632288, 26506473
- IL1B (interleukin 1 beta): ExTRI2 (32 up, 1 down); PMID 24701032, 27094165, 34659504, 23065753, 28724943, 26494301, 24986444, 30456207 and 24 more
- IL21 (interleukin 21): ExTRI2; PMID 35343082
- IRF3 (interferon regulatory factor 3): ExTRI2; PMID 22345436
- LGALS3 (galectin 3): ExTRI2; PMID 31597705
- MAP1LC3A (microtubule associated protein 1 light chain 3 alpha): ExTRI2; PMID 30031129
- MCAM (melanoma cell adhesion molecule): ExTRI2; PMID 19795419
- MMP1 (matrix metallopeptidase 1): ExTRI2; PMID 28526809
- MMP13 (matrix metallopeptidase 13): ExTRI2; PMID 28526809
- MMP2 (matrix metallopeptidase 2): ExTRI2; PMID 29448104
- PYCARD (PYD and CARD domain containing): ExTRI2; PMID 23110696, 23645208, 24630722
- RALB (RAS like proto-oncogene B): ExTRI2; PMID 22286270
- S1PR1 (sphingosine-1-phosphate receptor 1): ExTRI2; PMID 32053518
- SELL (selectin L): ExTRI2 (2 up, 0 down); PMID 32053518
- TGFB1 (transforming growth factor beta 1): ExTRI2 (3 up, 0 down); PMID 30930781, 29675024
- TNFSF10 (TNF superfamily member 10): ExTRI2; PMID 26227206
- VIM (vimentin): ExTRI2; PMID 19795419

Repressed targets (27):
- FOXP3 (forkhead box P3): ExTRI2 (0 up, 2 down); PMID 35216346
- IFNB1 (interferon beta 1): ExTRI2 (2 up, 2 down); PMID 38201220, 27409673, 32053518, 27354260, 27077807
- CDKN2A (cyclin dependent kinase inhibitor 2A): ExTRI2; PMID 32933486
- ACSL4 (acyl-CoA synthetase long chain family member 4): ExTRI2; PMID 36923928
- PPP2R3A (protein phosphatase 2 regulatory subunit B''alpha): ExTRI2; PMID 31301379
- IFI16 (interferon gamma inducible protein 16): ExTRI2; PMID 21471287
- BCL2L1 (BCL2 like 1): ExTRI2; PMID 26628957
- CA9 (carbonic anhydrase 9): ExTRI2; PMID 32725966
- REG1B (regenerating family member 1 beta): ExTRI2 (1 up, 2 down); PMID 27524110
- MNDA (myeloid cell nuclear differentiation antigen): ExTRI2 (0 up, 6 down); PMID 21057088, 21551362, 38201220, 31511929
- IRF5 (interferon regulatory factor 5): ExTRI2; PMID 22116829
- AKT1 (AKT serine/threonine kinase 1): ExTRI2 (0 up, 5 down); PMID 26107252, 34913077, 27524110, 26838050, 31301379
- IFNG (interferon gamma): ExTRI2 (1 up, 1 down); PMID 38201220, 36401800
- PRDM1 (PR/SET domain 1): ExTRI2; PMID 34521812
- WT1 (WT1 transcription factor): ExTRI2; PMID 34740957
- CD44 (CD44 molecule (IN blood group)): ExTRI2 (1 up, 1 down); PMID 37499961, 34740957
- TNFSF11 (TNF superfamily member 11): ExTRI2; PMID 32933486
- GLI1 (GLI family zinc finger 1): ExTRI2 (0 up, 3 down); PMID 33291082
- BMP4 (bone morphogenetic protein 4): ExTRI2; PMID 32933486
- CXCL16 (C-X-C motif chemokine ligand 16): ExTRI2; PMID 32053518
- MTOR (mechanistic target of rapamycin kinase): ExTRI2 (1 up, 1 down); PMID 34913077, 27167192
- STAT3 (signal transducer and activator of transcription 3): ExTRI2; PMID 27524110, 34156153
- PRKDC (protein kinase, DNA-activated, catalytic subunit): ExTRI2; PMID 33710283
- IL22 (interleukin 22): ExTRI2; PMID 27524110
- CXCL10 (C-X-C motif chemokine ligand 10): ExTRI2 (1 up, 1 down); PMID 27148820, 24484406
- MFN2 (mitofusin 2): ExTRI2; PMID 32005973
- IL6 (interleukin 6): ExTRI2 (1 up, 2 down); PMID 28618410, 27148820, 24484406

Targets with no sign in the literature, given a positive sign by the database's default rules (7):
- GSDMD (gasdermin D): ExTRI2; PMID 32350463
- HOMER1 (homer scaffold protein 1): ExTRI2; PMID 31301379
- MAF (MAF bZIP transcription factor): ExTRI2; PMID 35343082
- FN1 (fibronectin 1): ExTRI2; PMID 28580773
- CRP (C-reactive protein): ExTRI2; PMID 34391864, 28867284
- MEFV (MEFV innate immunity regulator, pyrin): ExTRI2; PMID 34471287
- IL17A (interleukin 17A): ExTRI2; PMID 37867943

Regulator: AIM2 (absent in melanoma 2)
